oleate biosynthesis I (plants) (MetaCyc pathway; reactions matched in BKMS-react)

- oleoyl-[acyl-carrier-protein] hydrolase (EC 3.1.2.14) [Homo sapiens FASN, OLAH; Mus musculus Fasn, Olah; Saccharomyces cerevisiae S288C FAS1; Escherichia coli K-12 tesA; Arabidopsis thaliana FATA, FATA2]; palmitoyl-CoA hydrolase (EC 3.1.2.2) [Homo sapiens ACOT11, ACOT13, ACOT1, ACOT2, ACOT4, ACOT8, ACOT9, BAAT, ACOT7, MBLAC2, PLA2G6, PPT1; Mus musculus Acot11, Acot13, Acot1, Acot2, Acot3, Acot5, Acot8, Acot9, Baat, Acot7, Mblac2, Pla2g6; Saccharomyces cerevisiae S288C TES1; Escherichia coli K-12 tesA; Arabidopsis thaliana ACH2]; acyl-CoA hydrolase (EC 3.1.2.20) [Saccharomyces cerevisiae S288C ATF1; Escherichia coli K-12 tesB, yigI; Arabidopsis thaliana CNTE1, ACH2]; dodecanoyl-[acyl-carrier-protein] hydrolase (EC 3.1.2.21): an oleoyl-[acyl-carrier protein] + H2O = an [acyl-carrier protein] + oleate
   note: natural substrates, generic, protein
   ids: KEGG R02814; MetaCyc 3.1.2.14-RXN; BRENDA BR10674
- stearoyl-[acyl-carrier-protein] 9-desaturase (EC 1.14.19.2) [Arabidopsis thaliana S-ACP-DES1, S-ACP-DES2, S-ACP-DES3, S-ACP-DES4, S-ACP-DES5, S-ACP-DES6, FAB2]: stearoyl-[acyl-carrier protein] + reduced ferredoxin + O2 + H+ = oleoyl-[acyl-carrier protein] + oxidized ferredoxin + H2O
   note: natural substrates
   ids: KEGG R03370; MetaCyc RXN-7903; SABIO-RK 10485; BRENDA BR40398,BS453858
- 4-coumarate-CoA ligase (EC 6.2.1.12) [Arabidopsis thaliana 4CL1, 4CL2, 4CL3, 4CL4, 4CLL1, 4CLL2, 4CLL3, 4CLL6, 4CLL8]; long-chain-fatty-acid-CoA ligase (EC 6.2.1.3) [Homo sapiens ACSBG1, ACSBG2, ACSL1, ACSL3, ACSL4, ACSL5, ACSL6, SLC27A1, SLC27A2, SLC27A3, SLC27A4, SLC27A5; Mus musculus Acsbg1, Acsbg2, Acsl1, Acsl3, Acsl4, Acsl5, Acsl6, Slc27a1, Slc27a2, Slc27a3, Slc27a4, Slc27a5; Saccharomyces cerevisiae S288C FAA1, FAA2, FAA3, FAA4; Escherichia coli K-12 fadD; Arabidopsis thaliana LACS1, LACS2, LACS3, LACS4, LACS5, LACS6, LACS7, LACS8, LACS9; Bacillus subtilis subsp. subtilis str. 168 lcfA, lcfB]; OPC-8:CoA ligase (EC 6.2.1.B3); firefly luciferase (EC 1.13.12.7): ATP + oleate + CoA = AMP + diphosphate + oleoyl-CoA
   note: natural substrates
   ids: MetaCyc RXN-9644,RXN0-7239; SABIO-RK 10317; BRENDA BS279
Gene names in square brackets are Swiss-Prot proteins with that EC number.